A lipid-related gene of Drosophila melanogaster (LIPID MAPS Proteome Database).

Function: Putative receptor whose ligand is not yet known.
Induction: The expression of this protein is developmentally regulated showing peaks at midembryogenesis. HR3 transcription is ecdysone-induced.
Similarity: Belongs to the nuclear hormone receptor family. NR1 subfamily. {ECO:0000305}.
Similarity: Contains 1 nuclear receptor DNA-binding domain. {ECO:0000255 PROSITE-ProRule:PRU00407}.
Subcellular Location: Nucleus {ECO:0000255 PROSITE- ProRule:PRU00407}.
Reactome pathways: Gene Expression; Generic Transcription Pathway; Nuclear Receptor transcription pathway
GO function: ligand-activated sequence-specific DNA binding RNA polymerase II transcription factor activity (IDA); RNA polymerase II regulatory region sequence-specific DNA binding (IDA); steroid hormone receptor activity (IEA); thyroid hormone receptor activity (IEA); zinc ion binding (IEA)
GO process: intracellular receptor signaling pathway (IDA); metamorphosis (TAS); mushroom body development (IMP); negative regulation of transcription from RNA polymerase II promoter (IDA); positive regulation of transcription from RNA polymerase II promoter (IDA); regulation of development, heterochronic (TAS)
GO component: nucleus (IDA)
Domains: Nuclear hormone receptor, ligand-binding; Nuclear hormone receptor, ligand-binding, core; Steroid hormone receptor; Thyroid hormone receptor; Zinc finger, NHR/GATA-type; Zinc finger, nuclear hormone receptor-type

This is Hr46, Hormone receptor-like in 46 (Drosophila melanogaster).